Ortholog: ATP-binding cassette, subfamily D (ALD), peroxisomal ABC transporter
KEGG ortholog K25819
Symbol: ABCD1, PXA1
EC: 7.6.2.4

Pathways
  ABC transporters (map02010)
  Peroxisome (map04146)

Functional classification
  KEGG Orthology (KO) > Brite Hierarchies > Protein families: signaling and cellular processes > Transporters
  Enzymes > 7. Translocases > 7.6  Catalysing the translocation of other compounds > 7.6.2  Linked to the hydrolysis of a nucleoside triphosphate > 7.6.2.4  ABC-type fatty-acyl-CoA transporter
  Transporters > ABC transporters, eukaryotic type > ABCD (ALD) subfamily > Others

Genes in model organisms
  Arabidopsis thaliana (thale cress): ABCD1
  Oryza sativa japonica (Japanese rice): 4324471, 4337574, family

Cross-references
  GO: 0015607
  TC: 3.A.1.203.5

References
  Zolman BK et al. The Arabidopsis pxa1 mutant is defective in an ATP-binding cassette transporter-like protein required for peroxisomal fatty acid beta-oxidation. Plant Physiol 127:1266-78 (2001) doi:10.1104/pp.010550
